# Smpd1, sphingomyelin phosphodiesterase 1, acid lysosomal (Rattus norvegicus)

Lipid-related gene in the LIPID MAPS Proteome Database (LMP013303). Gene ID 308909. UniProt Q5XIA6.

Alternate names: sphingomyelin phosphodiesterase;
Map Location: 1q33
EC Number: 3.1.4.12
Catalytic Activity: Sphingomyelin + H(2)O = N-acylsphingosine + phosphocholine
Function: Converts sphingomyelin to ceramide
Similarity: Belongs to the acid sphingomyelinase family
KEGG pathways: Lysosome; Metabolic pathways; Sphingolipid metabolism
Reactome pathways: Glycosphingolipid metabolism; Metabolism; Metabolism of lipids and lipoproteins; Sphingolipid metabolism
GO function: sphingomyelin phosphodiesterase activity (IEA)
GO process: ceramide biosynthetic process (IMP); negative regulation of MAP kinase activity (IEA); positive regulation of apoptotic process (IMP); positive regulation of protein dephosphorylation (IEA); response to cocaine (IDA); response to drug (IEP); sphingomyelin catabolic process (IEA); termination of signal transduction (IEA)
GO component: extracellular space (IDA); extracellular vesicular exosome (IEA); lamellar body (IDA)
Domains: Calcineurin-like phosphoesterase domain, apaH type; Metallo-dependent phosphatase-like; Saposin B; Saposin-like; Sphingomyelin phosphodiesterase